Pathway figure: Two Novel Transcriptional Regulators Are Essential for Infection-related Morphogenesis and Pathogenicity of the Rice Blast Fungus Magnaporthe oryzae
Paper: Two Novel Transcriptional Regulators Are Essential for Infection-related Morphogenesis and Pathogenicity of the Rice Blast Fungus Magnaporthe oryzae . Xia Yan, et al. PLoS Pathog. 2011 Dec;7(12):e1002385. PMC3228794, F11
Possible Homo sapiens genes, matched automatically to the figure's text: MPEG1, SUCLG2, GNB1, GNB2, GNB3, GNB4, GNB5, SCGB2A2, ITGAM, ITGB2, ATP8A2

Caption: In this model, the rice blast fungus responds to external physical cues from the rice leaf surface that are detected by receptors such as Pth11 and are transmitted via the heterotrimeric G-protein leading to Mac1 adenylate cyclase activation. This activates the cyclic AMP dependent protein kinase A, CpkA, which in turn acts upstream of MoSom1, a transcriptional regulator that acts through a set of transcription factors including MoStu1, MoCdtf1 and others to bring about infection-assocaited development.
